Organism: Saccharomyces cerevisiae S288C
Location: Mitochondrion intermembrane space
General function: Involved in iron ion binding
Specific function: Electron carrier protein. The oxidized form of the cytochrome c heme group can accept an electron from the heme group of the cytochrome c1 subunit of cytochrome reductase. Cytochrome c then transfers this electron to the cytochrome oxidase complex, the final protein carrier in the mitochondrial electron-transport chain

## Reactions
Thiosulfate => Sulfate

## Pathways
Sulfur metabolism (PW002483); Sulfur metabolism (ec00920)

## Metabolites
Sulfate; Pyruvic acid; L-Lactic acid; D-Lactic acid; Thiosulfate; Ubiquinone-6; hydron; Hydrogen peroxide; water; oxygen; Ubiquinol-6

## Gene Ontology
Function: binding; ion binding; cation binding; metal ion binding; transition metal ion binding; iron ion binding; heme binding; electron carrier activity

## References
PMID 6244566, PMID 8411151, PMID 9169868, PMID 17322287, PMID 14562106, PMID 1326054

Protein: Cytochrome c iso-2 (CYC7, YEL039C, UniProt P00045)